Complex: PPP4C-PPP4R2-PPP4R3B complex
Species: Homo sapiens
Database: CORUM
Description: PPP4C-PPP4R2-PPP4R3B complex specifically dephosphorylates ATR-mediated gamma-H2AX generated during DNA replication.
Functions: protein dephosphorylation; phosphatase activity
Cell line: HeLa cell
Purification: coimmunoprecipitation
Reference: PMID 18614045

Subunits (3):
- PPP4C (protein phosphatase 4 catalytic subunit): Serine/threonine-protein phosphatase 4 catalytic subunit
- PPP4R2 (protein phosphatase 4 regulatory subunit 2): Serine/threonine-protein phosphatase 4 regulatory subunit 2
- PPP4R3B (protein phosphatase 4 regulatory subunit 3B): Serine/threonine-protein phosphatase 4 regulatory subunit 3B
